Transcription factor: NFATC1 (nuclear factor of activated T cells 1)
Species: Homo sapiens
Database: TRRUST v2
Content: regulatory links found by sentence-based text mining and checked by hand

Activated targets (2):
- CYP2E1 (cytochrome P450 family 2 subfamily E member 1): PMID 20723539
- ICAM1 (intercellular adhesion molecule 1): PMID 19351910

Repressed targets (1):
- SP1 (Sp1 transcription factor): PMID 21603612

Targets reported both ways (1):
- CD3G (CD3 gamma subunit of T-cell receptor complex): PMID 15879122, 16219537

Targets, direction not stated (3):
- EGR3 (early growth response 3): PMID 9819402
- IFNG (interferon gamma): PMID 12836278
- IL2 (interleukin 2): PMID 12560487
